Pathway figure: Indomethacin enhances anti-tumor efficacy of a MUC1 peptide vaccine against breast cancer in MUC1 transgenic mice
Paper: Indomethacin enhances anti-tumor efficacy of a MUC1 peptide vaccine against breast cancer in MUC1 transgenic mice. Jennifer M. Curry, et al. PLoS One. 2019;14(11):e0224309. PMC6834267, Fig 6
Possible Homo sapiens genes, matched automatically to the figure's text: PTGER1, IDO1

Caption: . Schematic overview of the COX pathway targets of indomethacin, celecoxib, 1-MT, and AH6809.
